Transforming growth factor B (TGFB) receptors and signal transducers
TGF-β Signaling from Receptors to Smads. Akiko Hata, et al. Cold Spring Harb Perspect Biol. 2016 Sep;8(9):a022061. PMC5008074, F1

Transforming growth factor β (TGF-β) receptors and signal transducers. TGF-β family ligands, shown in light blue, transmit signals by assembling a heterotetrameric receptor complex with two type I receptors, shown in dark blue, and two type II receptors, shown in gray. Upon ligand binding, signaling is transmitted by a cytoplasmic kinase domain of type I receptors by phosphorylating receptor-regulated Smad proteins (R-Smad proteins, green box). This is considered as the “Smad signaling pathway.” Additionally, the receptor complex can activate “non-Smad signaling pathways” through type II receptor– and type I receptor–interacting proteins. TGF-β and bone morphogenetic protein (BMP) receptors can also activate mitogen-activated protein kinase (MAPK) and phosphoinositide-3-kinase (PI3K) pathways. Activated R-Smad proteins form a complex with the common-Smad, Smad4 (co-Smad, shown in red box), and, as a complex, translocate to the nucleus, where they regulate transcription of target genes together with cofactors (pink circle). R-Smads also form a complex with chromatin remodeling proteins (CR, purple circle) that recognizes certain histone modifications and promotes formation of active chromatin, which is a prerequisite for transcriptional activation by R-Smad/co-Smad complexes. Additionally, R-Smad proteins can participate in microRNA (miRNA) processing by the Drosha microprocessor complex (black circle) for the biogenesis of a subset of primary transcripts of miRNA (pri-miRNAs).
